EC 4.2.3.94: gamma-curcumene synthase

Reaction catalysed:
- (2E,6E)-farnesyl diphosphate = gamma-curcumene + diphosphate
Comments:
- One of five sesquiterpenoid synthases in Pogostemon cablin (patchouli).
Class: Lyases (EC 4.-.-.-) > Carbon-oxygen lyases (EC 4.2.-.-) > Acting on phosphates (EC 4.2.3.-)
Rhea reactions: (2E,6E)-farnesyl diphosphate = gamma-curcumene + diphosphate (RHEA:32031)
Cofactors recorded on its proteins: Mg(2+) (3), Mn(2+) (2)
Pathways recorded on its proteins:
- Secondary metabolite biosynthesis; terpenoid biosynthesis (3)

Swiss-Prot proteins (3 in 2 organisms):
- Pogostemon cablin (Patchouli) (Mentha cablin): Q49SP7
- Zea mays (Maize): TPS4 (Q6JD73), TPS5A (Q6JD70)
